Diagram of major NFKB activation mechanisms
Persistent NF-κB activation in renal epithelial cells in mouse model of HIV-associated nephropathy. Scott Martinka, et al. Am J Physiol Renal Physiol. ;290(3):F657-F665. PMC1892240, F1

Diagram of major NF-κB activation mechanisms. There are two primary mechanisms for NF-κB activation known as the “classic” and “alternate” pathways. Both can be initiated by a variety of membrane proximal signaling events which converge on the IκB kinase (IKK) complex or the NF-κB-inducing kinase (NIK) complex. See text for further details. Of importance to this study is that activation through the classic pathway involves IκB phosphorylation and degradation, followed by nuclear accumulation of RelA/p50; whereas activation through the alternate pathway is characterized by processing of p100 to p52 with the nuclear accumulation of RelB/p52.

Candidate Homo sapiens genes, from OCR of the figure and alias matching: RELA, IKBKB, IKBKG, CHUK, RELB
